Reaction: 2 hydrogen sulfide (MNXM1366460) + 2 anglesite (MNXM731296) + 2 H2O (WATER) = 2 galena (MNXM18003) + 2 sulfate (MNXM58) + O2 (MNXM735438)
Not balanced or not checked.

The same reaction in each source database:
- ModelSEED: O2 + 2 Sulfate + 6 H+ + 2 PbS = 2 H2O + 2 H2S + 2 Anglesite

Names: R261-RXN.c

Source identifiers: ModelSEED rxn20697
MetaNetX MNXR175695
